MNXR104012: Retinol exchange

Reaction: all-trans-retinol (MNXM1363773) [side 1] = all-trans-retinol (MNXM1363773) [side 2]
Mass and charge balanced. Transport between compartments.

The same reaction in each source database:
- BiGG EX_retinol_e (Retinol exchange): All-trans-Retinol [model boundary] = All-trans-Retinol [extracellular]
- BiGG HMR_6629 (HMR 6629): All-trans-Retinol [endoplasmic reticulum] = All-trans-Retinol [cytosol]
- BiGG RETt (Retinol transport via faciliated diffusion): All-trans-Retinol [cytosol] = All-trans-Retinol [extracellular]
- BiGG SK_retinol_c (Sink retinol): All-trans-Retinol [model boundary] = All-trans-Retinol [cytosol]
- Rhea 72687: all-trans-retinol(out) = all-trans-retinol(in)
- ModelSEED rxn33167 (TR_met1088_c_p): Retinol [inside] = Retinol [outside]
- ModelSEED rxn33178 (TR_met1088_c_x): Retinol [inside] = Retinol [outside]
- VMH HMR_6629: retinol [cytosol] => retinol [endoplasmic reticulum]
- VMH RETt: retinol [extracellular] => retinol [cytosol]
